LRP4 (Homo sapiens): relations recorded in Comparative Toxicogenomics Database
Gene-to-gene relations here were derived automatically, often by joining two papers through a shared chemical. They need not mean that one gene acts on the other.

LRP4 has its expression controlled by NOG [PMID 27188386]; PIK3CA [PMID 20453058].
LRP4 is affected by 17beta-estradiol [PMID 20660070, 31614463, 32145629]; 17beta-hydroxy-5alpha-androstan-3-one [PMID 29581250]; 2,3,7,8-tetrachlorodibenzodioxine [PMID 18796159, 19770486, 19933214, 21889950, 25270620, 25975270 and 3 more]; Arsenic [PMID 25304211]; Arsenic Trioxide [PMID 20458559]; CH-223191 [PMID 29704546]; FR900359 [PMID 37730182]; Lactic Acid [PMID 30851411]; N(alpha)-methyl-L-tryptophan [PMID 31054353]; Resveratrol [PMID 23557933]; all-trans-retinoic acid [PMID 23724009, 33167477]; antimycin A [PMID 33512557]; benzo[a]pyrene [PMID 27901495, 30157460]; bis(2-ethylhexyl) phthalate [PMID 31163220]; bisphenol A [PMID 29275510]; caffeine [PMID 35688186]; calcitriol [PMID 26485663]; carbamazepine [PMID 25979313]; cisplatin [PMID 27392435]; cyclosporin A [PMID 19770486, 25562108]; deguelin [PMID 33512557]; dicrotophos [PMID 28302478]; dorsomorphin [PMID 27188386]; ethanol [PMID 28986285, 30319688]; leflunomide [PMID 28988120].
LRP4 is affected by nickel atom [PMID 24768652]; paracetamol [PMID 22230336]; picoxystrobin [PMID 33512557]; progesterone [PMID 20660070]; rotenone [PMID 33512557]; thapsigargin [PMID 22378314]; trichostatin A [PMID 24935251, 26272509, 27188386]; tunicamycin [PMID 22378314]; valproic acid [PMID 23179753, 24935251, 26272509, 27188386]; vorinostat [PMID 26272509, 27188386].